Ortholog: toxin coregulated pilus biosynthesis protein E
KEGG ortholog K10934
Symbol: tcpE

[Pathways]
Vibrio cholerae infection (map05110)
Biofilm formation - Vibrio cholerae (map05111)

[Modules]
Vibrio cholerae pathogenicity signature, toxin coregulated pilus (M00852)

[Functional classification]
KEGG Orthology (KO) > Brite Hierarchies > Protein families: signaling and cellular processes > Secretion system
Secretion system > Type II secretion system > Toxin co-regulated pilus biosynthesis protein

[Cross-references]
COG: COG1459

[References]
Ogierman MA and Manning PA. TCP pilus biosynthesis in Vibrio cholerae O1: gene sequence of tcpC encoding an outer membrane lipoprotein. FEMS Microbiol Lett 76:179-84 (1992) PMID:1358749
